Curated chemical-gene interactions, Comparative Toxicogenomics Database
Organism: Mus musculus

The compound results in decreased expression of mRNA:
- Cdh1, Foxa2, Hoxa10, Lif (PMID 32048404)

The compound results in decreased expression of protein:
- Cdh1, Hoxa10, Lif (PMID 32048404)

Interactions in context:
- ALPL gene mutant form results in decreased abundance of the compound (PMID 7550313)
- the compound inhibits the reaction [Ethanol results in increased cleavage of CASP3 protein] (PMID 29044621)
- the compound inhibits the reaction [Ethanol results in increased phosphorylation of ERN1 protein] (PMID 29044621)
- Diazepam promotes the reaction [the compound results in increased activity of [GABRA1 protein binds to GABRB1 protein binds to GABRG2 protein]] (PMID 1712603)
- Ethanol promotes the reaction [the compound results in increased activity of [GABRA1 protein binds to GABRB1 protein binds to GABRG2 protein]] (PMID 1712603)
- the compound results in increased activity of [GABRA1 protein binds to GABRB1 protein binds to GABRG2 protein] (PMID 1712603)
- Pentobarbital promotes the reaction [the compound results in increased activity of [GABRA1 protein binds to GABRB1 protein binds to GABRG2 protein]] (PMID 1712603)
- benzamide analog promotes the reaction [the compound results in increased activity of [GABRA4 protein binds to GABRB2 protein binds to GABRD protein]] (PMID 18762200)
- the compound results in increased activity of [GABRA4 protein binds to GABRB2 protein binds to GABRD protein] (PMID 18762200)
- the compound inhibits the reaction [Ethanol results in increased activity of GPT protein] (PMID 29044621)
- HCN1 gene mutant form results in decreased abundance of the compound (PMID 19747469)
- HDC protein affects the reaction [Methamphetamine results in decreased abundance of the compound] (PMID 12421355)
- the compound inhibits the reaction [Ethanol results in increased expression of MAP3K5 protein] (PMID 29044621)
- the compound inhibits the reaction [Ethanol results in increased expression of MAPK8 protein] (PMID 29044621)
- OPRM1 protein mutant form results in decreased secretion of the compound (PMID 20203187)
- [the compound co-treated with Glucose] binds to PPARA protein (PMID 18812576)
- the compound inhibits the reaction [Glucose inhibits the reaction [Palmitoyl Coenzyme A analog binds to PPARA protein]] (PMID 18812576)
- Flufenamic Acid inhibits the reaction [SLC6A11 protein results in increased uptake of the compound] (PMID 15981712)
- Niflumic Acid inhibits the reaction [SLC6A11 protein results in increased uptake of the compound] (PMID 15981712)
- SLC6A11 protein results in increased uptake of the compound (PMID 15981712)
- SLC6A11 protein results in increased uptake of [the compound co-treated with Sodium co-treated with Chlorides] (PMID 15981712)
- Sodium promotes the reaction [SLC6A11 protein results in increased uptake of the compound] (PMID 15981712)
- SYN2 mutant form results in increased abundance of the compound (PMID 18701217)

Effects on cell and tissue processes:
- the compound inhibits the reaction [Ethanol results in increased apoptotic process], in Hepatocytes (PMID 29044621)
- 2-hydroxysaclofen inhibits the reaction [the compound results in decreased blastocyst development], in Embryo, Mammalian (PMID 32048404)
- the compound results in decreased blastocyst development, in Embryo, Mammalian (PMID 32048404)
- the compound inhibits the reaction [Potassium Chloride results in increased calcium ion import], in Cerebral Cortex, Synaptosomes (PMID 28733205)
- the compound inhibits the reaction [[acyl-ghrelin affects cellular calcium ion homeostasis] which results in increased abundance of Calcium], in Hypothalamus, Neurons, Intracellular Space (PMID 28877214)
- the compound inhibits the reaction [Ethanol results in increased cholesterol biosynthetic process], in Serum (PMID 29044621)
- the compound inhibits the reaction [Ethanol results in increased cholesterol biosynthetic process], in Hepatocytes (PMID 29044621)
- the compound affects embryo development, in Uterus (PMID 32048404)
- [the compound affects embryo development] which results in decreased embryo implantation, in Uterus (PMID 32048404)
- the compound results in decreased embryo implantation, in Uterus (PMID 32048404)
- the compound affects estrogen biosynthetic process, in Serum (PMID 32048404)
- [the compound affects estrogen biosynthetic process] which results in decreased abundance of Estradiol, in Serum (PMID 32048404)
- 4-methylimidazole inhibits the reaction [the compound results in increased GABA receptor binding], in Brain, Synaptosomes, Membranes (PMID 19730755)
- the compound results in increased GABA receptor binding, in Brain, Synaptosomes, Membranes (PMID 19730755)
- 1,2-Dihydroxybenzene-3,5-Disulfonic Acid Disodium Salt inhibits the reaction [[1-Methyl-4-phenyl-1,2,3,6-tetrahydropyridine affects gamma-aminobutyric acid metabolic process] which results in decreased abundance of the compound], in Hippocampus (PMID 33368846)
- [1-Methyl-4-phenyl-1,2,3,6-tetrahydropyridine affects gamma-aminobutyric acid metabolic process] which results in decreased abundance of the compound, in Hippocampus (PMID 33368846)
- [Diethylhexyl Phthalate affects gamma-aminobutyric acid metabolic process] which results in decreased abundance of the compound, in Brain (PMID 32303808)
- Diethylhexyl Phthalate promotes the reaction [[[Streptozocin co-treated with Dietary Fats co-treated with Dietary Sugars] affects gamma-aminobutyric acid metabolic process] which results in decreased abundance of the compound], in Brain (PMID 32303808)
- [Diquat affects gamma-aminobutyric acid metabolic process] which results in increased abundance of the compound, in Kidney (PMID 36851058)
- Folic Acid inhibits the reaction [[sodium arsenite affects gamma-aminobutyric acid metabolic process] which results in decreased abundance of the compound], in Cerebellum (PMID 39720976)
- Levodopa inhibits the reaction [[1-Methyl-4-phenyl-1,2,3,6-tetrahydropyridine affects gamma-aminobutyric acid metabolic process] which results in decreased abundance of the compound], in Hippocampus (PMID 33368846)
- [neodymium oxide affects gamma-aminobutyric acid metabolic process] which results in increased abundance of the compound, in Hippocampus (PMID 33938091)
- [perfluorooctane sulfonic acid affects gamma-aminobutyric acid metabolic process] which results in increased abundance of the compound, in Hippocampus (PMID 32861761)
- [sodium arsenite affects gamma-aminobutyric acid metabolic process] which results in decreased abundance of the compound, in Cerebellum (PMID 39720976)
- [[Streptozocin co-treated with Dietary Fats co-treated with Dietary Sugars] affects gamma-aminobutyric acid metabolic process] which results in decreased abundance of the compound, in Brain (PMID 32303808)
- the compound inhibits the reaction [Ethanol results in increased L-aspartate:2-oxoglutarate aminotransferase activity], in Serum (PMID 29044621)
- the compound inhibits the reaction [[Ethanol results in increased lipid catabolic process] which results in increased abundance of Malondialdehyde], in Hepatocytes (PMID 29044621)
- the compound inhibits the reaction [Potassium Chloride results in increased membrane depolarization], in Cerebral Cortex, Synaptosomes (PMID 28733205)
- dehydrofukinone promotes the reaction [the compound results in increased membrane hyperpolarization], in Cerebral Cortex, Synaptosomes (PMID 28733205)
- Diazepam promotes the reaction [the compound results in increased membrane hyperpolarization], in Cerebral Cortex, Synaptosomes (PMID 28733205)
- the compound results in increased membrane hyperpolarization, in Cerebral Cortex, Synaptosomes (PMID 28733205)
- [Nicotine results in increased modulation by symbiont of host neurotransmitter secretion] which results in increased abundance of the compound, in Feces (PMID 29035044)
- [bisphenol A affects neurotransmitter metabolic process] which results in increased abundance of the compound, in Hippocampus (PMID 32027964)
- [neodymium oxide affects neurotransmitter metabolic process] which results in increased abundance of the compound, in Hippocampus (PMID 33938091)
- [[Vehicle Emissions results in increased abundance of Particulate Matter] which affects neurotransmitter metabolic process] which results in decreased abundance of the compound, in Frontal Lobe (PMID 38056096)
- the compound affects progesterone biosynthetic process, in Serum (PMID 32048404)
- [the compound affects progesterone biosynthetic process] which results in decreased abundance of Progesterone, in Serum (PMID 32048404)
- [Dietary Fats affects regulation of cellular amino acid metabolic process] which results in increased abundance of the compound, in Colon, Epithelium (PMID 29346762)
- [cyanoginosin LR affects regulation of metabolic process] which results in increased abundance of the compound, in Liver (PMID 26984711)
- the compound inhibits the reaction [Ethanol results in increased triglyceride biosynthetic process], in Hepatocytes (PMID 29044621)
- the compound affects uterine gland development, in Uterus (PMID 32048404)

Compound: gamma-Aminobutyric Acid (MeSH D005680)
